iEK1008: Cholesterol degradation
Organism: Mycobacterium tuberculosis H37Rv
34 reactions and 34 genes.

- Chsterol c + NAD+ → Cholest-4-en-3-one + H+ + NADH in the cytosol. MNXR19104, encoded by Rv1106c.
- Cholest-4-en-3-one + H+ + NADH + O2 → H2O + 26-Hydroxycholest-4-en-3-one + NAD+ in the cytosol. MNXR19061, encoded by cyp142 or cyp125.
- 26-Hydroxycholest-4-en-3-one + NAD+ → H+ + NADH + 26-Oxocholest-4-en-3-one in the cytosol. CYP2, encoded by cyp142 or cyp125.
- H+ + NADH + O2 + 26-Oxocholest-4-en-3-one → 26-Carboxycholest-4-en-3-one + H2O + NAD+ in the cytosol. CYP3, encoded by cyp142 or cyp125.
- ATP + 26-Carboxycholest-4-en-3-one + CoA + 3 H+ → ADP + CoA-cholest-4-en-3-one C8 side chain + Phosphate in the cytosol. MNXR86378, encoded by fadD17 or fadD19.
- CoA-cholest-4-en-3-one C8 side chain + FAD → CoA-24-ene-cholest-4-en-3-one C8 side chain + FADH2 in the cytosol. MNXR87732, encoded by fadE26 or fadE27.
- CoA-24-ene-cholest-4-en-3-one C8 side chain + H2O ⇌ CoA-24-hydroxy-cholest-4-en-3-one C8 side chain in the cytosol. ECHA191, encoded by echA19 or Rv3538.
- CoA-24-hydroxy-cholest-4-en-3-one C8 side chain + NAD+ → H+ + NADH + CoA-24-one-cholest-4-en-3-one C8 side chain in the cytosol. FADB2, encoded by Rv3502c.
- CoA + CoA-24-one-cholest-4-en-3-one C8 side chain → CoA-cholest-4-en-3-one C5 side chain + Propanoyl-CoA in the cytosol. MNXR76950, encoded by fadA5 or ltp3.
- CoA-cholest-4-en-3-one C5 side chain + FAD → CoA-22-ene-cholest-4-en-3-one C5 side chain + FADH2 in the cytosol. MNXR87732, encoded by fadE34.
- CoA-22-ene-cholest-4-en-3-one C5 side chain + H2O ⇌ CoA-22-hydroxy-cholest-4-en-3-one C5 side chain in the cytosol. ECHA192, encoded by echA19 or Rv3538.
- CoA-22-hydroxy-cholest-4-en-3-one C5 side chain + NAD+ → H+ + NADH + CoA-22-one-cholest-4-en-3-one C5 side chain in the cytosol. FADB3, encoded by Rv3502c.
- CoA + CoA-22-one-cholest-4-en-3-one C5 side chain → Acetyl-CoA + CoA-cholest-4-en-3-one C3 side chain in the cytosol. MNXR22325, encoded by fadA5 or ltp4.
- CoA-cholest-4-en-3-one C3 side chain + FAD → CoA-20-ene-cholest-4-en-3-one C5 side chain + FADH2 in the cytosol. MNXR87738, encoded by fadE28 and fadE29.
- CoA-20-ene-cholest-4-en-3-one C5 side chain + H2O ⇌ CoA-20-hydroxy-cholest-4-en-3-one C5 side chain in the cytosol. ECHA193, encoded by Rv3541c and Rv3541c.
- CoA-20-hydroxy-cholest-4-en-3-one C5 side chain → Androst-4-ene-3,17-dione + 4 H+ + Propanoyl-CoA in the cytosol. MNXR76960, encoded by ltp2.
- Androst-4-ene-3,17-dione + NAD+ → Androsta-1,4-diene-3,17-dione + H+ + NADH in the cytosol. MNXR85993, encoded by kstD.
- Androsta-1,4-diene-3,17-dione + H+ + NADH + O2 → 9alpha-Hydroxyandrosta-1,4-diene-3,17-dione + H2O + NAD+ in the cytosol. R09860, encoded by kshA and kshB.
- 9alpha-Hydroxyandrosta-1,4-diene-3,17-dione → Secophenol in the cytosol. MNXR19078, no gene assigned.
- Secophenol + Reduced FMN + O2 → 3,4-Dihydroxy-9,10-secoandrosta-1,3,5(10)-triene-9,17-dione + FMN + H2O in the cytosol. MNXR75761, encoded by hsaA and hsaB.
- 3,4-Dihydroxy-9,10-secoandrosta-1,3,5(10)-triene-9,17-dione + O2 → 9,10-disecoandrosta-1(10),2-dien-4-oate in the cytosol. R04597, encoded by hsaC.
- 9,10-disecoandrosta-1(10),2-dien-4-oate + H2O → (2Z,4Z)-2-Hydroxyhexa-2,4-dienoic acid + 3-[(3aS,4S,7aS)-7a-Methyl-1,5-dioxo-octahydro-1H-inden-4-yl]propanoic acid in the cytosol. MNXR76953, encoded by hsaD.
- H2O + (2Z,4Z)-2-Hydroxyhexa-2,4-dienoic acid → 4-Hydroxy-2-oxohexanoic acid + H+ in the cytosol. R09960, encoded by hsaE.
- 4-Hydroxy-2-oxohexanoic acid → Propanal + Pyruvate in the cytosol. 4-hydroxy-2-oxopentanoate aldolase(p-xylene) (EC 4.1.3.39, 4.1.3.43, 4.1.2.n4), encoded by hsaF.
- CoA + NAD+ + Propanal → H+ + NADH + Propanoyl-CoA in the cytosol. Methylmalonate-semialdehyde dehydrogenase (propanol) (EC 1.2.1.87), encoded by hsaG.
- H+ + 3-[(3aS,4S,7aS)-7a-Methyl-1,5-dioxo-octahydro-1H-inden-4-yl]propanoic acid + NADH → 3-[(3aS,4S,7aS)-7a-Methyl-1-hydroxy-5-oxo-octahydro-1H-inden-4-yl]propanoic acid + NAD+ in the cytosol. HIPA, no gene assigned.
- 3-[(3aS,4S,7aS)-7a-Methyl-1-hydroxy-5-oxo-octahydro-1H-inden-4-yl]propanoic acid + ATP + CoA + 3 H+ → 5-hydroxy-3-[(3aS,4S,5R,7aS)-7a-methyl-1,5-dioxo-octahydro-1H-inden-4-yl]propanoyl-CoA + AMP + Diphosphate in the cytosol. IPDAB, encoded by Rv3551 and Rv3552.
- 5-hydroxy-3-[(3aS,4S,5R,7aS)-7a-methyl-1,5-dioxo-octahydro-1H-inden-4-yl]propanoyl-CoA + FAD → FADH2 + (2E)-3-[(3aS,4S,5R,7aS)-5-hydroxy-7a-methyl-1-oxo-octahydro-1H-inden-4-yl]prop-2-enoyl-CoA in the cytosol. MNXR87739, encoded by fadE30.
- H2O + (2E)-3-[(3aS,4S,5R,7aS)-5-hydroxy-7a-methyl-1-oxo-octahydro-1H-inden-4-yl]prop-2-enoyl-CoA → 3-[(3aS,4S,5R,7aS)-5-hydroxy-7a-methyl-1-oxo-octahydro-1H-inden-4-yl]-3-hydroxypropanoyl-CoA in the cytosol. MNXR84970, encoded by echA20.
- 3-[(3aS,4S,5R,7aS)-5-hydroxy-7a-methyl-1-oxo-octahydro-1H-inden-4-yl]-3-hydroxypropanoyl-CoA + NAD+ → H+ + 3-[(3aS,4S,5R,7aS)-5-hydroxy-7a-methyl-1-oxo-octahydro-1H-inden-4-yl]-3-oxopropanoyl-CoA + NADH in the cytosol. MNXR22345, no gene assigned.
- H2O + 3-[(3aS,4S,5R,7aS)-5-hydroxy-7a-methyl-1-oxo-octahydro-1H-inden-4-yl]-3-oxopropanoyl-CoA → Acetyl-CoA + 3-[(3aS,4S,5R,7aS)-5-hydroxy-7a-methyl-1-oxo-octahydro-1H-indene-4-carboxylate in the cytosol. HIAA, no gene assigned.
- ATP + CoA + 3 H+ + 3-[(3aS,4S,7aS)-7a-Methyl-1,5-dioxo-octahydro-1H-inden-4-yl]propanoic acid → AMP + 3-[(3aS,4S,7aS)-7a-Methyl-1,5-dioxo-octahydro-1H-inden-4-yl]propanoyl-CoA; + Diphosphate in the cytosol. MNXR22341, encoded by (Rv3551 and Rv3552) or fadD3.
- H+ + 3-[(3aS,4S,7aS)-7a-Methyl-1,5-dioxo-octahydro-1H-inden-4-yl]propanoyl-CoA; + NADH → 5-hydroxy-3-[(3aS,4S,5R,7aS)-7a-methyl-1,5-dioxo-octahydro-1H-inden-4-yl]propanoyl-CoA + NAD+ in the cytosol. HIPB, no gene assigned.
- Chsterol c + O2 → Cholest-4-en-3-one + Hydrogen peroxide in the cytosol. MNXR6103, encoded by choD.

Genes: hsaG, fadE34, echA19, Rv3538, fadE30, cyp142, cyp125, ltp2, fadE26, fadE27, Rv3551, Rv3552, fadD3, kstD, fadD17, fadD19, hsaC, hsaE, kshA, kshB, Rv3541c, fadA5, ltp3, ltp4, echA20, Rv1106c, fadE28, fadE29, hsaF, hsaA, hsaB, Rv3502c, hsaD, choD